MNXR137328: Acyl-coenzyme A oxidase

Reaction: octanoyl-CoA (MNXM1093479) + O2 (MNXM735438) = trans-delta2-octaenoyl-CoA (MNXM13139) + H2O2 (MNXM732620)
Not balanced or not checked.
Compounds:
- octanoyl-CoA (MNXM1093479; chebi:57386), C29H46N7O17P3S, charge -4, SMILES CCCCCCCC(=O)SCCNC(=O)CCNC(=O)[C@H](O)C(C)(C)COP(=O)([O-])OP(=O)([O-])OC[C@H]1O[C@@H](N2C=NC3=C2N=CN=C3N)[C@H](O)[C@@H]1OP(=O)([O-])[O-]
- O2 (MNXM735438; chebi:15379), O2, charge 0, SMILES O=O
- trans-delta2-octaenoyl-CoA (MNXM13139; seedM:cpd16852)
- H2O2 (MNXM732620; chebi:16240), H2O2, charge 0, SMILES [H]OO[H]

The same reaction in each source database:
- ModelSEED rxn13067 (Acyl-coenzyme A oxidase; POX1_6): O2 + 2 H+ + Octanoyl-CoA = H2O2 + trans-delta2-octaenoyl-CoA
